Reaction catalysed:
- a 5'-end diphospho-ribonucleoside in mRNA + GTP + H(+) = a 5'-end (5'-triphosphoguanosine)-ribonucleoside in mRNA + diphosphate
Rhea reactions: a 5'-end diphospho-ribonucleoside in mRNA + GTP + H(+) = a 5'-end (5'-triphosphoguanosine)-ribonucleoside in mRNA + diphosphate (RHEA:67012)
Cofactors recorded on its proteins: Mg(2+) (37), Mn(2+) (33), Zn(2+) (5), a metal cation (1)
Pathways recorded on its proteins:
- mRNA processing; mRNA capping (10)

Swiss-Prot proteins (137 in 114 organisms):
- Acanthamoeba polyphaga mimivirus (APMV): MIMI_R382 (Q5UQX1)
- Aedes pseudoscutellaris reovirus (isolate France) (ApRV): S5 (Q2Y0E6)
- African swine fever virus (isolate Pig/Kenya/KEN-50/1950) (ASFV): Ken-113 (P0C995)
- African swine fever virus (isolate Tick/Malawi/Lil 20-1/1983) (ASFV): Mal-109 (Q65216)
- African swine fever virus (isolate Tick/South Africa/Pretoriuskop Pr4/1996) (ASFV): Pret-113 (P0C993)
- African swine fever virus (isolate Warthog/Namibia/Wart80/1980) (ASFV): War-111 (P0C994)
- African swine fever virus (strain Badajoz 1971 Vero-adapted) (Ba71V) (ASFV): Ba71V-101 (P32094)
- Aquareovirus A (isolate Chum salmon/Japan/CSRV/1981) (AQRV-A): S1 (Q8VA43)
- Aquareovirus C (isolate Golden shiner/USA/GSRV/1977) (AQRV-C): S1 (Q8JU62)
- Aquareovirus G (isolate American grass carp/USA/PB01-155/-) (AQRV-G): S1 (B2BND9)
- Autographa californica nuclear polyhedrosis virus (AcMNPV): LEF-4 (P41477)
- Avian infectious bronchitis virus (strain Beaudette CK) (IBV): rep (P0C6Y2)
- Avian infectious bronchitis virus (strain Beaudette) (IBV): rep (P0C6Y1)
- Avian infectious bronchitis virus (strain M41) (IBV): rep (P0C6Y3)
- Banna virus (BAV): Segment-3 (Q9INI4)
- Bat coronavirus 133/2005 (BtCoV) (BtCoV/133/2005): rep (P0C6W1), 1a (P0C6F7)
- Bat coronavirus 279/2005 (BtCoV) (BtCoV/279/2005): rep (P0C6V9), 1a (P0C6F5)
- Bat coronavirus 512/2005 (BtCoV) (BtCoV/512/2005): rep (P0C6W0)
- Bat coronavirus HKU3 (BtCoV) (SARS-like coronavirus HKU3): rep (P0C6W2), 1a (P0C6F8)
- Bat coronavirus HKU4 (BtCoV) (BtCoV/HKU4/2004): rep (P0C6W3), 1a (P0C6T4)
- Bat coronavirus HKU5 (BtCoV) (BtCoV/HKU5/2004): rep (P0C6W4), 1a (P0C6T5)
- Bat coronavirus HKU9 (BtCoV) (BtCoV/HKU9): rep (P0C6W5), 1a (P0C6T6)
- Bat coronavirus Rp3/2004 (BtCoV/Rp3/2004) (SARS-like coronavirus Rp3): rep (P0C6W6), 1a (P0C6T7)
- Bovine coronavirus (strain 98TXSF-110-ENT) (BCoV-ENT) (BCV): rep (P0C6W7), 1a (P0C6T8)
- Bovine coronavirus (strain 98TXSF-110-LUN) (BCoV-LUN) (BCV): rep (P0C6W8), 1a (P0C6T9)
- Bovine coronavirus (strain Mebus) (BCoV) (BCV): rep (P0C6W9), 1a (P0C6U0)
- Bovine coronavirus (strain Quebec) (BCoV) (BCV): rep (P0C6X0), 1a (P0C6U1)
- Caenorhabditis elegans: cel-1 (Q17607)
- Camelpox virus (strain CMS): CMP103R (Q775U0)
- Camelpox virus (strain M-96): CMLV104 (Q8V2R8)
- Candida albicans (Yeast): CGT1 (P78587)
- Candida glabrata (strain ATCC 2001 / BCRC 20586 / JCM 3761 / NBRC 0622 / NRRL Y-65 / CBS 138) (Yeast) (Nakaseomyces glabratus): CEG1 (Q6FQ31)
- Cowpox virus (strain Brighton Red) (CPV): CPXV118 (Q8QMV9)
- Cowpox virus (strain GRI-90 / Grishak) (CPV): E1R (Q80DX6)
- Cryphonectria parasitica mycoreovirus 1 (strain 9B21) (CpMYRV-1): S3 (Q7TDB4)
- Danio rerio (Zebrafish) (Brachydanio rerio): rngtt (Q6NY98)
- Debaryomyces hansenii (strain ATCC 36239 / CBS 767 / BCRC 21394 / JCM 1990 / NBRC 0083 / IGC 2968) (Yeast) (Torulaspora hansenii): CEG1 (Q6BT58)
- Eidolon helvum bat coronavirus CMR704-P12 (Ei-BatCoV_C704): rep (A0A2Z4EVM4)
- Eremothecium gossypii (strain ATCC 10895 / CBS 109.51 / FGSC 9923 / NRRL Y-1056) (Yeast) (Ashbya gossypii): CEG1 (Q755D0)
- Feline coronavirus (strain FIPV WSU-79/1146) (FCoV): rep (Q98VG9)
- Fowlpox virus (strain NVSL) (FPV): FPV146 (Q9J584)
- Homo sapiens (Human): RNGTT (O60942)
- Human coronavirus 229E (HCoV-229E): rep (P0C6X1)
- Human coronavirus HKU1 (isolate N1) (HCoV-HKU1): rep (P0C6X2), 1a (P0C6U3)
- Human coronavirus HKU1 (isolate N2) (HCoV-HKU1): rep (P0C6X3), 1a (P0C6U4)
- Human coronavirus HKU1 (isolate N5) (HCoV-HKU1): rep (P0C6X4), 1a (P0C6U5)
- Human coronavirus NL63 (HCoV-NL63): rep (P0C6X5)
- Human coronavirus OC43 (HCoV-OC43): rep (P0C6X6), 1a (P0C6U7)
- Kluyveromyces lactis (strain ATCC 8585 / CBS 2359 / DSM 70799 / NBRC 1267 / NRRL Y-1140 / WM37) (Yeast) (Candida sphaerica): CEG1 (Q6CWR0)
- Lymantria dispar cypovirus 1 (isolate Rao) (LdCPV-1): S4 (Q91ID8)
- Middle East respiratory syndrome-related coronavirus (isolate United Kingdom/H123990006/2012) (MERS-CoV) (Betacoronavirus England 1): rep (K9N7C7), 1a (K9N638)
- Monkeypox virus (MPXV): OPG113 (A0A7H0DN85)
- Murine coronavirus (strain 2) (MHV-2) (Murine hepatitis virus): rep (P0C6X8), 1a (P0C6U9)
- Murine coronavirus (strain A59) (MHV-A59) (Murine hepatitis virus): rep (P0C6X9), 1a (P0C6V0)
- Murine coronavirus (strain JHM) (MHV-JHM) (Murine hepatitis virus): rep (P0C6Y0), 1a (P0C6V1)
- Mus musculus (Mouse): Rngtt (O55236)
- Neurospora crassa (strain ATCC 24698 / 74-OR23-1A / CBS 708.71 / DSM 1257 / FGSC 987): rnp-2 (Q7SB53)
- Orgyia pseudotsugata multicapsid polyhedrosis virus (OpMNPV): LEF-4 (O10340)
- Pacific salmon nidovirus (PsNV): rep (A0AAE6IRP8)
- Paramecium bursaria Chlorella virus 1 (PBCV-1): A103R (Q84424)
- Porcine epidemic diarrhea virus (strain CV777) (PEDV): rep (P0C6Y4), 1a (P0C6V6)
- Porcine transmissible gastroenteritis coronavirus (strain Purdue) (TGEV): rep (P0C6Y5)
- Rabbit fibroma virus (strain Kasza) (RFV) (Shope fibroma virus (strain Kasza)): D3R (P25950)
- Reovirus type 1 (strain Lang) (T1L) (Mammalian orthoreovirus 1): L2 (Q91RA6)
- Reovirus type 2 (strain D5/Jones) (T2J) (Mammalian orthoreovirus 2): L2 (Q91RA4)
- Reovirus type 3 (strain Dearing) (T3D) (Mammalian orthoreovirus 3): L2 (P11079)
- Rice dwarf virus (isolate Akita) (RDV): P14583
- Rice dwarf virus (isolate Fujian) (RDV): Q85437
- Rice gall dwarf virus (RGDV): Q1WNZ7
- Rice ragged stunt virus (isolate Thailand) (RRSV): S2 (O56043)
- Rotavirus A (isolate RVA/Equine/United Kingdom/L338/1988/G13P12[18]) (RV-A): Q6WNV7
- Rotavirus A (isolate RVA/Human/Belgium/B4106/2000/G3P11[14]) (RV-A) (Rotavirus A (isolate B4106)): Q3ZK57
- Rotavirus A (isolate RVA/Human/India/116E/1986/G9P8[11]) (RV-A): Q91HJ9
- Rotavirus A (isolate RVA/Human/United Kingdom/A64/1987/G10P11[14]) (RV-A): B1NKR1
- Rotavirus A (isolate RVA/Human/United States/WI61/1983/G9P1A[8]) (RV-A): B1NKU3
- Rotavirus A (isolate RVA/Monkey/South Africa/SA11-H96/1958/G3P5B[2]) (RV-A) (Simian Agent 11 (isolate SI/South Africa/H96/58)): A2T3S5
- Rotavirus A (isolate RVA/Monkey/United States/TUCH/2003/G3P[24]) (RV-A): B3F2X7
- Rotavirus A (strain RVA/Chicken/Ireland/Ch2/1979/G7P[X]) (RV-A) (Rotavirus A (strain Ch-2)): Q6WNV6
- Rotavirus A (strain RVA/Cow/France/RF/1975/G6P6[1]) (RV-A): Q8BB04
- Rotavirus A (strain RVA/Cow/United Kingdom/UK/1975/G6P7[5]) (RV-A): Q6WAT6
- Rotavirus A (strain RVA/Cow/United States/NCDV-Lincoln/1969/G6P6[1]) (RV-A) (Rotavirus A (strain Nebraska calf diarrhea virus)): A7J3A0
- Rotavirus A (strain RVA/Cow/United States/WC3/1981/G6P7[5]) (RV-A) (Rotavirus (strain Wistar calf 3)): B2BMF9
- Rotavirus A (strain RVA/Human/Indonesia/69M/1980/G8P4[10]) (RV-A): Q6WNW3
- Rotavirus A (strain RVA/Human/Japan/AU-1/1982/G3P3[9]) (RV-A): A4ZCW6
- Rotavirus A (strain RVA/Human/Japan/KU/1995/G1P1A[8]) (RV-A): Q9QNB1
- Rotavirus A (strain RVA/Human/Japan/S2/1980/G2P1B[4]) (RV-A): A7J392
- Rotavirus A (strain RVA/Human/Japan/YO/1977/G3P1A[8]) (RV-A): A7J3A4
- Rotavirus A (strain RVA/Human/Philippines/L26/1987/G12P1B[4]) (RV-A): B1NKS7
- Rotavirus A (strain RVA/Human/United Kingdom/ST3/1975/G4P2A[6]) (RV-A) (Rotavirus A (strain St. Thomas 3)): B1NKT9
- Rotavirus A (strain RVA/Human/United States/D/1974/G1P1A[8]) (RV-A): B1NKR5
- Rotavirus A (strain RVA/Human/United States/DS-1/1976/G2P1B[4]) (RV-A) (Rotavirus A (strain DS1)): Q6WNW5
- Rotavirus A (strain RVA/Human/United States/P/1974/G3P1A[8]) (RV-A): B1NKT1
- Rotavirus A (strain RVA/Human/United States/Wa/1974/G1P1A[8]) (RV-A): Q6WVH5
- Rotavirus A (strain RVA/Pig/United States/OSU/1977/G5P9[7]) (RV-A) (Rotavirus A (strain Ohio State University)): Q6WNV8
- Rotavirus A (strain RVA/SA11-Both/G3P5B[2]) (RV-A) (Simian Agent 11 (strain Both)): P15736
- Rotavirus C (isolate RVC/Cow/Japan/Shintoku/1991/G2P[3]) (RV-C): Q65526
- Rotavirus C (isolate RVC/Human/United Kingdom/Bristol/1989) (RV-C): Q82041
- Rotavirus C (strain RVC/Pig/United States/Cowden/1980) (RV-C): P26192
- Rotavirus X (isolate RVX/Human/Bangladesh/NADRV-B219/2002/GXP[X]) (RV ADRV-N) (Rotavirus (isolate novel adult diarrhea rotavirus-B219)): A9Q1K9
- Rotavirus X (strain RVX/Human/China/NADRV-J19/1997/GXP[X]) (RV ADRV-N) (Rotavirus (isolate novel adult diarrhea rotavirus-J19)): Q45UF7
- Saccharomyces cerevisiae (strain ATCC 204508 / S288c) (Baker's yeast): CEG1 (Q01159)
- Schizosaccharomyces pombe (strain 972 / ATCC 24843) (Fission yeast): ceg1 (P40997)
- Severe acute respiratory syndrome coronavirus (SARS-CoV): rep (P0C6X7), 1a (P0C6U8)
- Severe acute respiratory syndrome coronavirus 2 (2019-nCoV) (SARS-CoV-2): rep (P0DTD1), P0DTC1
- Toxoplasma gondii (strain ATCC 50611 / Me49): TGME49_305320 (A0A125YYB5)
- Trypanosoma brucei brucei (strain 927/4 GUTat10.1): CE1 (Q381X9), CGM1 (Q57V03)
- Vaccinia virus (strain Ankara) (VACV): OPG113 (O57209)
- Vaccinia virus (strain Copenhagen) (VACV): OPG113 (P20979)
- Vaccinia virus (strain Tian Tan) (VACV): OPG113 (Q9JFA8)
- Vaccinia virus (strain Western Reserve) (VACV) (Vaccinia virus (strain WR)): OPG113 (P04298)
- Variola virus: D1R (P0DSX6)
- Variola virus (isolate Human/India/Ind3/1967) (VARV) (Smallpox virus): D1R (P0DSX5)
- Wound tumor virus (WTV): P12366
- Yarrowia lipolytica (strain CLIB 122 / E 150) (Yeast) (Candida lipolytica): CEG1 (Q6C783)

This is EC 2.7.7.50, mRNA guanylyltransferase.
Other names: GTP--RNA guanylyltransferase; mRNA capping enzyme
Class: Transferases (EC 2.-.-.-) > Transferring phosphorus-containing groups (EC 2.7.-.-) > Nucleotidyltransferases (EC 2.7.7.-)
Comments:
- The human enzyme is a multi domain protein that also has the activity of EC 3.6.1.74.
